A compound

[Properties]
* Formula: C11H10N2O2
* Exact mass: 202.0742
* Mol weight: 202.21

[Reactions]
* L-Tryptophan + Oxygen <=> this compound + Hydrogen peroxide (R05317, EC 1.3.3.10)

The compound described above: alpha,beta-Didehydrotryptophan
KEGG compound C06732

[Cross-references]
* CAS: 57361-88-3
* PubChem: 8954
* ChEBI: 15802
* PDB-CCD: TRY[PDBj]
* NIKKAJI: J11.739K J2.763.851A
